Organism: Homo sapiens

Regulation collected from pathway and interaction resources:
- IRF3 (Interferon regulatory factor 3) induces transcription of [this gene product] [TransmiR; PMID 25232931]

Target: hsa-miR-576-5p
Identifier: MIMAT0003241